Organism: Homo sapiens
Source: CORUM
Cell line: differentiated THP-1 cells
Purification: coimmunoprecipitation
Reference: PMID 26537334

Subunits (2):
- CCR5 (C-C motif chemokine receptor 5): C-C chemokine receptor type 5
- C5AR1 (complement C5a receptor 1): C5a anaphylatoxin chemotactic receptor 1

Complex: C5AR1-CCR5 complex
Functions: virus receptor activity; G protein-coupled receptor signaling pathway; complement component C5a signaling pathway; chemokine-mediated signaling pathway
Disease: The complement system is an ancient pattern recognition system that becomes activated during all stages of HIV infection. Studies have shown that C5a can enhance the infection of monocyte-derived macrophages and T cells. C5a exerts its multiple biologic functions mainly through activation of C5a receptor 1 (C5aR1). C5aR1 forms heterodimers with the HIV coreceptor CCR5 in myeloid cells. Targeting C5aR1 significantly decreased integration by R5 viruses but not by VSV-pseudotyped viruses, suggesting that C5aR1 is critical for viral entry. HIV appeared to preferentially enter THP-1 cells expressing high levels of both C5aR1 and CCR5. Targeted reduction of C5aR1 expression in such cells reduced HIV infection by about 50% (PMID: 26537334).
Drugs: The level of inhibition achieved with C5aR1-blocking reagents was comparable to that of CCR5 antagonists. Mechanistically, C5aR1 targeting decreased CCR5 expression. The data suggest that C5aR1 acts as an enhancer of CCR5-mediated HIV entry into macrophages, the targeting of which may prove useful to reduce HIV infection by R5 strains (PMID: 26537334).
